EC 1.14.11.69: [histone H3]-trimethyl-L-lysine36 demethylase (BRENDA) (part 1 of 4)
Synonyms: AN1060, CG15835, CG33182, dKDM4A, Dmel\Kdm4A, DNA damage-responsive transcriptional repressor, H3K36 demethylase, H3K36 histone demethylase, H3K9/36me3 lysine demethylase, histone demethylase JmjD2A, histone H3 demethylase, histone H3K36 demethylase, histone H3K9/H3K36 trimethyldemethylase, histone lysine demethylase, JHDM3A, JHDM3B, JmjC demethylase, JmjC histone lysine demethylase, JmjC protein, JMJD-2, JMJD2A, JMJD2A demethylase, JMJD2B, JMJD2C, jumonji domain containing 2A, JumonjiC-domain-containing histone demethylase, JumonjiD2A, KDM, KDM4, KDM4A, KDM4A demethylase, KDM4A lysine demethylase, KDM4A,, KDM4A/JMJD2A, KDM4B, Kdm4c, KdmA, LD33386, lysine trimethyl-specific JmjC histone demethylase, lysine-specific demethylase 4A, More, Rph1, Rph1/KDM4, trimethyllysine-specific histone demethylase, trimethyllysine-specific JmjC HDM

Protein:
- Drosophila melanogaster, Homo sapiens [Wallrath 2008, Duan 2019, Gautam 2018]
- gene dkdm4a; Drosophila melanogaster [Crona 2013, Lin 2012]
- gene rph1; Saccharomyces cerevisiae, Saccharomyces cerevisiae BY4742 [Liang 2011a]
- isoform Rph1; Saccharomyces cerevisiae [Kim 2007a]
- jmjd-2 (Q9U297); Caenorhabditis elegans [Whetstine 2006]
- KDM4A (E1C6D5); Gallus gallus [Strobl-Mazzulla 2010]
- KDM4A (O75164); Homo sapiens [Hancock 2017, Morera 2016, An 2017, Marmorstein 2009, Li 2009, Whetstine 2006, Black 2013, Pfister 2014, Tan 2011, Couture 2007, Klose 2006, Ng 2007, Chen 2007]
- KDM4A (O75164) (cf. EC 1.14.11.27, EC 1.14.11.65, EC 1.14.11.66); Homo sapiens [Ding 2020]
- KDM4A (O75164) (cf.EC 1.14.11.66); Homo sapiens [Li 2020]
- KDM4A (O75164), KDM4B (O94953), KDM4C (Q9H3R0); Homo sapiens [Kupershmit 2014, Hillringhaus 2011]
- Kdm4a (Q8BW72) (cf. EC 1.14.11.27, EC 1.14.11.65, EC 1.14.11.66); Mus musculus [Zhou 2017]
- Kdm4a (Q8BW72) (isoform KDM4A, cf. EC 1.14.11.66); Mus musculus [Cui 2020]
- Kdm4a (Q8BW72), Kdm4c (Q8VCD7), Kdm4b (Q91VY5); Mus musculus, Mus musculus C57BL/6 [Pedersen 2016]
- Kdm4A (Q9V333); Drosophila melanogaster [Lin 2008a, Lorbeck 2009, Lin 2008b]
- Kdm4A (Q9V333), Kdm4B (Q9V6L0); Drosophila melanogaster [Lloret-Llinares 2008]
- KDM4B (O94953); Homo sapiens [Li 2011]
- Kdm4b (Q91VY5); Mus musculus [Wei 2017]
- Kdm4b (Q91VY5) (cf. EC 1.14.11.66); Mus musculus [Voon 2018]
- Kdm4b (Q91VY5) (isoform KDM4B, cf. EC 1.14.11.66); Mus musculus [Agger 2019]
- Q5BEH0 (i.e. Aspergillus nidulans); Aspergillus nidulans, Aspergillus nidulans ATCC 38163, Aspergillus nidulans CBS 112.46, Aspergillus nidulans FGSC A4, Aspergillus nidulans M139, Aspergillus nidulans NRRL 194 [Gacek-Matthews 2015]
- RPH1 (P39956); Saccharomyces cerevisiae [Chang 2010, Ryu 2014, Lee 2018, Kim 2007b, Liang 2013, Liang 2011b]

Natural substrates and products:
- HP1a and dKDM4A interact with each other and loss of HP1a leads to an increased level of histone H3K36me3; Drosophila melanogaster [Lin 2008a]
- JMJD2A demethylates trimethylated histone K9/K36 to di- but not mono- or unmethylated products, i.e. JMJD2A also catalyzes the reactions of EC 1.14.11.66, H3K9 trimethyl demethylase; Homo sapiens [Whetstine 2006]
- JmjD2A is specific for H3K9me3 and H3K36me3 substrates. JmjD2A directly binds to regulatory regions of neural crest specifier genes in vivo; Gallus gallus [Strobl-Mazzulla 2010]
- Rph1 is a histone demethylase specific to tri-methylated-H3K36. Rph1 binds to the URS of PHR1 through ZF domains and modulates chromatin modifications in specific regions of the PHR1 promoter; Saccharomyces cerevisiae, Saccharomyces cerevisiae BY4742 [Liang 2011a]
- Rph1 is a histone demethylase that can specifically demethylate tri- and dimethylated Lys36 of histone H3. 2-Oxoglutarate forms hydrogen-bonding interactions with the side chains of conserved residues. The substrate-binding cleft of Rph1 is formed with several structural elements of the JmjC domain, the long beta-hairpin and the mixed structural motif, and the methylated Lys36 of H3 is recognized by several conserved residues of the JmjC domain. Molecular basis for the substrate specificity of Rph1, overview; Saccharomyces cerevisiae [Chang 2010]
- general function of histone demethylase for histone 3 L-lysine 36 is to promote transcription elongation by antagonizing repressive L-lysine 36 methylation by Set2 methyltransferase; Saccharomyces cerevisiae [Kim 2007a]
- [histone H3]-N6,N6,N6-trimethyl-L-lysine 26 + 2-oxoglutarate + O2 -> [histone H3]-N6,N6-dimethyl-L-lysine 26 + succinate + formaldehyde + CO2; Homo sapiens [Kupershmit 2014]
- [histone H3]-N6,N6,N6-trimethyl-L-lysine 36 + 2-oxoglutarate + O2 -> [histone H3]-N6,N6-dimethyl-L-lysine 36 + succinate + formaldehyde + CO2; Homo sapiens, Mus musculus, Mus musculus C57BL/6, Aspergillus nidulans, Aspergillus nidulans ATCC 38163, Aspergillus nidulans CBS 112.46, Aspergillus nidulans FGSC A4, Aspergillus nidulans M139, Aspergillus nidulans NRRL 194, Gallus gallus, Drosophila melanogaster [Hancock 2017, Morera 2016, Pedersen 2016, Gacek-Matthews 2015, Kupershmit 2014, An 2017, Li 2011, Marmorstein 2009, Li 2009, Black 2013, Strobl-Mazzulla 2010, Lorbeck 2009, Hillringhaus 2011, Couture 2007, Ng 2007, Lloret-Llinares 2008, Chen 2007]
- [histone H3]-N6,N6,N6-trimethyllysine36 + 2 2-oxoglutarate + 2 O2 -> [histone H3]-N6-methyllysine36 + 2 succinate + 2 formaldehyde + 2 CO2; Saccharomyces cerevisiae, Drosophila melanogaster [Kim 2007b, Lin 2008b]
- [histone H3]-N6,N6,N6-trimethyllysine36 + 2-oxoglutarate + O2 -> [histone H3]-N6,N6-dimethyllysine36 + succinate + formaldehyde + CO2; Saccharomyces cerevisiae, Drosophila melanogaster [Kim 2007b, Lin 2008b]
- [histone H3]-N6,N6-dimethyl-L-lysine 36 + 2-oxoglutarate + O2 -> [histone H3]-N6-methyl-L-lysine 36 + succinate + formaldehyde + CO2; Homo sapiens, Mus musculus, Aspergillus nidulans, Drosophila melanogaster [Hancock 2017, Morera 2016, Pedersen 2016, Gacek-Matthews 2015, Kupershmit 2014, An 2017, Li 2011, Marmorstein 2009, Li 2009, Black 2013, Lorbeck 2009, Hillringhaus 2011, Couture 2007, Ng 2007, Lloret-Llinares 2008, Chen 2007]
- [histone H3]-N6,N6-dimethyl-L-lysine36 + 2 2-oxoglutarate + 2 O2 -> [histone H3]-L-lysine36 + 2 succinate + 2 formaldehyde + 2 CO2 (JmjC domain-containing protein dKDM4A is a histone H3K36 demethylase. Histone H3 methylation is one of the consistent marks distinguishing alternative chromatin packaging states); Drosophila melanogaster [Wallrath 2008]
- [histone H3]-N6,N6-dimethyl-L-lysine36 + 2 2-oxoglutarate + 2 O2 -> [histone H3]-L-lysine36 + 2 succinate + 2 formaldehyde + 2 CO2 (histone H3K36 methylation is enriched in coding regions of actively transcribed genes. dKDM4A is a JmjC domain-containing protein specifically demethylates H3K36me2 and H3K36me3 both in vitro and in vivo. H3K36 methylation is also subject to dynamic regulation. HP1a regulates histone H3K36 methylation in Drosophila larvae); Drosophila melanogaster [Lin 2008a]
- [histone H3]-N6,N6-dimethyllysine36 + 2-oxoglutarate + O2 -> [histone H3]-N6-methyllysine36 + succinate + formaldehyde + CO2; Saccharomyces cerevisiae, Drosophila melanogaster [Kim 2007b, Lin 2008b]
- a [histone H3]-N6,N6,N6-trimethyl-L-lysine36 + 2-oxoglutarate + O2 -> a [histone H3]-N6,N6-dimethyl-L-lysine36 + succinate + formaldehyde + CO2; Homo sapiens [Whetstine 2006, Klose 2006]
- dimethyl-histone 3 L-lysine 36 + 2-oxoglutarate + O2 -> methyl-histone 3 L-lysine 36 + succinate + formaldehyde + CO2 (enzyme Rph1 is specific for di- and trimethyl-histone 3 L-lysine36); Saccharomyces cerevisiae [Kim 2007a]
- histone H3 N6,N6,N6-trimethyl-L-lysine36 + 2-oxoglutarate + O2 -> histone H3 N6,N6-dimethyl-L-lysine36 + succinate + formaldehyde + CO2; Saccharomyces cerevisiae [Chang 2010, Ryu 2014]
- histone H3 N6,N6-dimethyl-L-lysine36 + 2-oxoglutarate + O2 -> histone H3 N6-methyl-L-lysine36 + succinate + formaldehyde + CO2; Saccharomyces cerevisiae [Chang 2010, Ryu 2014]
- histone H3 N6-methyl-L-lysine36 + 2-oxoglutarate + O2 -> histone H3 L-lysine36 + succinate + formaldehyde + CO2; Saccharomyces cerevisiae [Chang 2010]
- histone H3-N6,N6,N6-trimethyl-L-lysine36 + 2-oxoglutarate + O2 -> histone H3-N6,N6-dimethyl-L-lysine36 + succinate + formaldehyde + CO2; Saccharomyces cerevisiae, Saccharomyces cerevisiae BY4742, Drosophila melanogaster [Liang 2011a, Lin 2012]
- histone H3-N6,N6,N6-trimethyl-L-lysine36 + 2-oxoglutarate + O2 -> histone H3-N6,N6-dimethyl-L-lysine36 + succinate + formaldehyde + CO2 (KDM4A demethylates H3K36me3, a modification enriched in the 3' end of active genes); Drosophila melanogaster [Crona 2013]
- histone H3-N6,N6-dimethyl-L-lysine36 + 2-oxoglutarate + O2 -> histone H3-N6-methyl-L-lysine36 + succinate + formaldehyde + CO2; Saccharomyces cerevisiae, Saccharomyces cerevisiae BY4742 [Liang 2011a]
- trimethyl-histone 3 L-lysine 36 + 2-oxoglutarate + O2 -> dimethyl-histone 3 L-lysine 36 + succinate + formaldehyde + CO2 (enzyme Rph1 is specific for di- and trimethyl-histone 3 L-lysine36); Saccharomyces cerevisiae [Kim 2007a]

Substrates and products:
- JHDM3A removes the me3 group from modified H3 lysine 9 (H3K9) and H3 lysine 36 (H3K36); Homo sapiens [Klose 2006]
- JMJD2A also catalyzes the reaction of the [histone H3]-lysine-9 demethylase. JMJD2A exclusively catalyzes the demethylation of H3K9me3 and H3K36me3, converting H3K9/36me3 to H3K9/36me2 but it cannot convert H3K9/36me1 or unmethylated H3K9/K36, overview; Homo sapiens [Li 2009]
- JMJD2A is a JmjC histone demethylase (HDM) that catalyzes the demethylation of di- and trimethylated Lys9 and Lys36 in histone H3 (H3K9me2/3 and H3K36me2/3). Trimethylated Lys9 is the best substrate. JMJD2A preferentially demethylates trimethylated substrates. Histone substrates are recognized through a network of backbone hydrogen bonds and hydrophobic interactions that deposit the trimethyllysine into the active site. The trimethylated epsilon-ammonium cation is coordinated within a methylammonium-binding pocket through carbon-oxygen hydrogen bonds that position one of the zeta-methyl groups adjacent to the Fe(II) center for hydroxylation and demethylation. Analysis of the H3K9me3 or H3K36me3 peptide binding structure to the enzyme, overview; Homo sapiens [Couture 2007]
- JmjD2A is specific for H3K9me3 and H3K36me3 substrates; Gallus gallus [Strobl-Mazzulla 2010]
- bifunctional H3K9/36me3 lysine demethylase KDM4A/JMJD2A acting on Lys 9 and Lys36 of histone 3; Homo sapiens [Black 2013]
- bifunctional KDM4A catalyzes demethylation of tri- and di-methylated forms of both histone H3 lysine 9 (H3K9me3/me2) and lysine 36 (H3K36me3/me2). Enzyme KDM4A preferentially catalyzes demethylation at Lys9 rather than Lys36 under identical conditions. Demethylation of H3K9me3 to H3K9me0 is observed on prolonged incubation of 15-residue H3K9me3 peptides; Homo sapiens [Hillringhaus 2011]
- bifunctional KDM4A catalyzes demethylation of tri- and di-methylated forms of both histone H3 lysine 9 (H3K9me3/me2) and lysine 36 (H3K36me3/me2). Enzyme KDM4B preferentially catalyzes demethylation at Lys9 rather than Lys36 under identical conditions. Demethylation of H3K9me3 to H3K9me0 is observed on prolonged incubation of 15-residue H3K9me3 peptides; Homo sapiens [Hillringhaus 2011]
- bifunctional KDM4A catalyzes demethylation of tri- and di-methylated forms of both histone H3 lysine 9 (H3K9me3/me2) and lysine 36 (H3K36me3/me2). Enzyme KDM4C preferentially catalyzes demethylation at Lys9 rather than Lys36 under identical conditions. Demethylation of H3K9me3 to H3K9me0 is observed on prolonged incubation of 15-residue H3K9me3 peptides; Homo sapiens [Hillringhaus 2011]
- bifunctional enzyme active on H3K9me3/me2 (EC 1.14.11.66) and on H3K36me3/me2; Homo sapiens [Chen 2007]
- dJMJD2(1)/CG15835 is capable of demethylating H3K9me3 and H3K36me3; Drosophila melanogaster [Lloret-Llinares 2008]
- dJMJD2(2)/CG33182 is capable of demethylating H3K9me3 and H3K36me3; Drosophila melanogaster [Lloret-Llinares 2008]
- enzyme additionally demethylates H3K9me3, reaction of EC 1.14.11.66; Homo sapiens [Couture 2007]
- human JMJD2A exhibits dual specificity for the trimethylated and, to a lesser extent, the dimethylated forms of H3K9 and H3K36, with an approximately fivefold preference in specificity for the H3K9me3 substrate due to a higher KM value for the H3K36me3 peptide, suggesting that JMJD2A preferentially recognizes the H3K9me3 site; Homo sapiens [Marmorstein 2009]
- human enzyme JMJD2A (jumonji domain containing 2A) is selective towards tri- and dimethylated histone H3 lysyl residues 9 and 36 (H3K9me3/me2 and H3K36me3/me2), it discriminates between methylation states and achieves sequence selectivity for H3K9. Structures reveal a lysyl-binding pocket in which substrates are bound in distinct bent conformations involving the Zn2+-binding site; Homo sapiens [Ng 2007]
- the bifunctional enzyme is active on H3K9me3/me2 (EC 1.14.11.66) and H3K36me3/me2 substrates; Mus musculus, Mus musculus C57BL/6, Aspergillus nidulans, Aspergillus nidulans ATCC 38163, Aspergillus nidulans CBS 112.46, Aspergillus nidulans FGSC A4, Aspergillus nidulans M139, Aspergillus nidulans NRRL 194, Homo sapiens [Pedersen 2016, Gacek-Matthews 2015, Kupershmit 2014, An 2017]
- the bifunctional enzyme is active on H3K9me3/me2 (EC 1.14.11.66) and H3K36me3/me2 substrates. Usage of a formaldehyde dehydrogenase (FDH) enzyme-coupled demethylase activity assay; Homo sapiens [Morera 2016]
- the bifunctional enzyme is active on H3K9me3/me2 and H3K36me3/me2 substrates. The cellular activity of recombinant KDM4A against its primary substrate, H3K9me3, displays a graded response to depleting oxygen concentrations in line with the data obtained using isolated protein; Homo sapiens [Hancock 2017]
- the bifunctional enzyme specifically demethylates Lys9 (EC 1.14.11.66) and Lys36 residues of histone H3; Drosophila melanogaster [Lorbeck 2009]
- the bifunctional enzyme specifically demethylates Lys9 and Lys36 residues of histone H3 (EC 1.14.11.66); Homo sapiens [Li 2011]
- [histone H3]-N6,N6,N6-trimethyl-L-lysine 26 + 2-oxoglutarate + O2 -> [histone H3]-N6,N6-dimethyl-L-lysine26 + succinate + formaldehyde + CO2; Homo sapiens [Kupershmit 2014]
- [histone H3]-N6,N6,N6-trimethyl-L-lysine 36 + 2-oxoglutarate + O2 -> [histone H3]-N6,N6-dimethyl-L-lysine 36 + succinate + formaldehyde + CO2 (substrate binding structure, overview); Homo sapiens [Chen 2007]
- [histone H3]-N6,N6,N6-trimethyllysine36 + 2 2-oxoglutarate + 2 O2 -> [histone H3]-lysine36 + 2 succinate + 2 formaldehyde + 2 CO2; Mus musculus [Wei 2017]
- [histone H3]-N6,N6,N6-trimethyllysine36 + 2 2-oxoglutarate + 2 O2 -> [histone H3]-N6-methyllysine36 + 2 succinate + 2 formaldehyde + 2 CO2; Homo sapiens [Couture 2007]
- [histone H3]-N6,N6,N6-trimethyllysine36 + 2-oxoglutarate + O2 -> [histone H3]-N6,N6-dimethyllysine36 + succinate + formaldehyde + CO2; Homo sapiens, Mus musculus [Couture 2007, Wei 2017]
- [histone H3]-N6,N6-dimethyl-L-lysine 36 + 2-oxoglutarate + O2 -> [histone H3]-N6-methyl-L-lysine 36 + succinate + formaldehyde + CO2 (substrate binding structure, overview); Homo sapiens [Chen 2007]
- [histone H3]-N6,N6-dimethyl-L-lysine36 + 2 2-oxoglutarate + 2 O2 -> [histone H3]-L-lysine36 + 2 succinate + 2 formaldehyde + 2 CO2; Drosophila melanogaster [Wallrath 2008]
- [histone H3]-N6,N6-dimethyl-L-lysine36 + 2 2-oxoglutarate + 2 O2 -> [histone H3]-L-lysine36 + 2 succinate + 2 formaldehyde + 2 CO2 (with HeLa cell core histone 3. dKDM4A is a JmjC domain-containing protein specifically demethylates H3K36me2 and H3K36me3 both in vitro and in vivo. The demethylation reaction mediated by dKDM4A requires Fe2+, 2-oxoglutarate, and ascorbate as cofactors); Drosophila melanogaster [Lin 2008a]
- [histone H3]-N6,N6-dimethyllysine36 + 2-oxoglutarate + O2 -> [histone H3]-lysine36 + succinate + formaldehyde + CO2; Mus musculus [Wei 2017]
- [histone H3]-N6,N6-dimethyllysine36 + 2-oxoglutarate + O2 -> [histone H3]-N6-methyllysine36 + succinate + formaldehyde + CO2; Homo sapiens [Couture 2007]
- ATKAARK(me3)-SAPATGGVKKPHRYRPG-GK(biotin) + 2-oxoglutarate + O2 -> ATKAARKSAPATGGVKKPHRYRPG-GK(biotin) + succinate + formaldehyde + CO2 (usage of immunodetection for assay quantification); Homo sapiens [Morera 2016]
- histone H3 N6,N6,N6-trimethyl-L-lysine36 + 2-oxoglutarate + O2 -> histone H3 N6,N6-dimethyl-L-lysine36 + succinate + formaldehyde + CO2 (calf thymus type II-A histones); Saccharomyces cerevisiae [Chang 2010]
- histone H3 N6,N6-dimethyl-L-lysine36 + 2-oxoglutarate + O2 -> histone H3 N6-methyl-L-lysine36 + succinate + formaldehyde + CO2 (calf thymus type II-A histones); Saccharomyces cerevisiae [Chang 2010]
- histone H3 N6-methyl-L-lysine36 + 2-oxoglutarate + O2 -> histone H3 L-lysine36 + succinate + formaldehyde + CO2 (calf thymus type II-A histones); Saccharomyces cerevisiae [Chang 2010]
- histone H3-N6,N6,N6-trimethyl-L-lysine36 + 2-oxoglutarate + O2 -> histone H3-N6,N6-dimethyl-L-lysine36 + succinate + formaldehyde + CO2; Drosophila melanogaster [Crona 2013]

Cofactors:
- alteration of multiple H3 methylation marks by KDM4A at different oxygen concentrations, overview; Homo sapiens [Hancock 2017]

Metals and ions:
- structures reveal a lysyl-binding pocket in which substrates are bound in distinct bent conformations involving the Zn-binding site; Homo sapiens [Ng 2007]
- Fe2+ (required); Homo sapiens [Marmorstein 2009, Whetstine 2006, Hillringhaus 2011]
- Fe2+ (required for activity); Homo sapiens [Li 2009]
- Fe2+ (required for catalysis); Homo sapiens, Saccharomyces cerevisiae [Hancock 2017, Ryu 2014]
- Fe2+ (required for catalytic activity); Drosophila melanogaster [Lloret-Llinares 2008]
- Fe2+ (required for catalytic activity. The coordination of Fe(II) involves residues H195, E197 and H223); Drosophila melanogaster [Lloret-Llinares 2008]
- Fe2+ (required for the catalytic activity); Drosophila melanogaster [Lin 2008a]
- Fe2+ (required, binding structure determination); Homo sapiens [Chen 2007]
- Fe2+ (the carboxylate side chain of Glu190 chelates Fe(II)); Homo sapiens [Couture 2007]
- Fe2+ (the mechanism for achieving methylation state selectivity involves the orientation of the substrate methyl groups towards a ferryl intermediate); Homo sapiens [Ng 2007]
- Ni2+ (the Ni2+ ion at the active site is chelated by conserved residues and the cofactor 2-oxoglutarate); Saccharomyces cerevisiae [Chang 2010]
- Zn2+ (comparison of the Zn(II)-binding site); Homo sapiens [Hillringhaus 2011]

Activators (+):
- ascorbate; Homo sapiens [Morera 2016]
- ascorbate (required); Drosophila melanogaster, Homo sapiens [Lin 2008a, Li 2009]
- fisetin (fisetin induces DNA damage via critical transcription factor RFXAP/KDM4A-dependent histone H3K36 demethylation, thus causing inhibition of proliferation in pancreatic adenocarcinoma (PDAC). Fisetin inhibits cell proliferation and induces DNA damage and S-phase arrest in PDAC. Expression of RFXAP and other DNA-damage response genes is upregulated by fisetin. RFXAP targets KDM4A. Overexpression of RFXAP upregulates KDM4A and attenuates methylation of H3K36, impairing DNA repair and enhancing the DNA damage induced by fisetin); Homo sapiens [Ding 2020]
- heterochromatin protein 1 (predominant localization to centric heterochromatin. HP1a, when resident near centromeres, plays a role in the gene silencing associated with heterochromatin packaging. HP1a binding, two molecules HP1a per enzyme molecule, stimulates demethylation of H3K36me2 and H3K36me3 by dKDM4a, mechanism, overview. HP1a mutant V26M is inactive); Drosophila melanogaster [Wallrath 2008]
- HP1 a protein (HP1a, encoded by the Su(var)2-5 gene and involved in the establishment and maintenance of higher-order structure of heterochromatin, stimulates the histone H3K36 demethylation activity of dKDM4A, and this stimulation depends on the H3K9me-binding motif of HP1a. HP1a and dKDM4A interact with each other, and loss of HP1a leads to an increased level of histone H3K36me3. The CSD of HP1a and a consensus HP1-interacting PxVxL motif in dKDM4A are responsible for the HP1a-dKDM4A interaction); Drosophila melanogaster [Lin 2008a]
- HP1a (HP1a targets the H3K36 demethylase dKDM4A to heterochromatic genes, it is required for dKDM4A-mediated H3K36me3 demethylation at a subset of heterochromatic genes. Demethylation activity of dKDM4A at euchromatin is independent of HP1a targeting); Drosophila melanogaster [Lin 2012]

References:
[Kim 2007a] Kim, T.; Buratowski, S. Two Saccharomyces cerevisiae JmjC domain proteins demethylate histone H3 Lys36 in transcribed regions to promote elongation (2007), J. Biol. Chem., 282, 20827-20835.
[Wallrath 2008] Wallrath, L.; Elgin, S. Stimulating conversations between HP1a and histone demethylase dKDM4A (2008), Mol. Cell, 32, 601-602.
[Lin 2008a] Lin, C.H.; Li, B.; Swanson, S.; Zhang, Y.; Florens, L.; Washburn, M.P.; Abmayr, S.M.; Workman, J.L. Heterochromatin protein 1a stimulates histone H3 lysine 36 demethylation by the Drosophila KDM4A demethylase (2008), Mol. Cell, 32, 696-706.
[Chang 2010] Chang, Y.; Wu, J.; Tong, X.J.; Zhou, J.Q.; Ding, J. Crystal structure of the catalytic core of Saccharomyces cerevesiae histone demethylase Rph1: insights into the substrate specificity and catalytic mechanism (2010), Biochem. J., 433, 295-302.
[Crona 2013] Crona, F.; Dahlberg, O.; Lundberg, L.E.; Larsson, J.; Mannervik, M. Gene regulation by the lysine demethylase KDM4A in Drosophila (2013), Dev. Biol., 373, 453-463.
[Liang 2011a] Liang, C.Y.; Hsu, P.H.; Chou, D.F.; Pan, C.Y.; Wang, L.C.; Huang, W.C.; Tsai, M.D.; Lo, W.S. The histone H3K36 demethylase Rph1/KDM4 regulates the expression of the photoreactivation gene PHR1 (2011), Nucleic Acids Res., 39, 4151-4165.
[Lin 2012] Lin, C.H.; Paulson, A.; Abmayr, S.M.; Workman, J.L. HP1a targets the Drosophila KDM4A demethylase to a subset of heterochromatic genes to regulate H3K36me3 levels (2012), PLoS ONE, 7, e39758.
[Hancock 2017] Hancock, R.L.; Masson, N.; Dunne, K.; Flashman, E.; Kawamura, A. The activity of JmjC histone lysine demethylase KDM4A is highly sensitive to oxygen concentrations (2017), ACS Chem. Biol., 12, 1011-1019 .
[Ryu 2014] Ryu, H.; Ahn, S. Yeast histone H3 lysine 4 demethylase Jhd2 regulates mitotic ribosomal DNA condensation (2014), BMC Biol., 12, 75 .
[Morera 2016] Morera, L.; Roatsch, M.; Fuerst, M.C.; Hoffmann, I.; Senger, J.; Hau, M.; Franz, H.; Schuele, R.; Heinrich, M.R.; Jung, M. 4-biphenylalanine- and 3-phenyltyrosine-derived hydroxamic acids as inhibitors of the JumonjiC-domain-containing histone demethylase KDM4A (2016), ChemMedChem, 11, 2063-2083 .
[Pedersen 2016] Pedersen, M.T.; Kooistra, S.M.; Radzisheuskaya, A.; Laugesen, A.; Johansen, J.V.; Hayward, D.G.; Nilsson, J.; Agger, K.; Helin, K. Continual removal of H3K9 promoter methylation by Jmjd2 demethylases is vital for ESC self-renewal and early development (2016), EMBO J., 35, 1550-1564 .
[Gacek-Matthews 2015] Gacek-Matthews, A.; Noble, L.M.; Gruber, C.; Berger, H.; Sulyok, M.; Marcos, A.T.; Strauss, J.; Andrianopoulos, A. KdmA, a histone H3 demethylase with bipartite function, differentially regulates primary and secondary metabolism in Aspergillus nidulans (2015), Mol. Microbiol., 96, 839-860 .
[Kupershmit 2014] Kupershmit, I.; Khoury-Haddad, H.; Awwad, S.W.; Guttmann-Raviv, N.; Ayoub, N. KDM4C (GASC1) lysine demethylase is associated with mitotic chromatin and regulates chromosome segregation during mitosis (2014), Nucleic Acids Res., 42, 6168-6182 .
[An 2017] An, J.; Xu, J.; Li, J.; Jia, S.; Li, X.; Lu, Y.; Yang, Y.; Lin, Z.; Xin, X.; Wu, M.; Zheng, Q.; Pu, H.; Gui, X.; Li, T.; Lu, D. HistoneH3 demethylase JMJD2A promotes growth of liver cancer cells through up-regulating miR372 (2017), Oncotarget, 8, 49093-49109 .
[Li 2011] Li, W.; Zhao, L.; Zang, W.; Liu, Z.; Chen, L.; Liu, T.; Xu, D.; Jia, J. Histone demethylase JMJD2B is required for tumor cell proliferation and survival and is overexpressed in gastric cancer (2011), Biochem. Biophys. Res. Commun., 416, 372-378 .
[Marmorstein 2009] Marmorstein, R.; Trievel, R.C. Histone modifying enzymes structures, mechanisms, and specificities (2009), Biochim. Biophys. Acta, 1789, 58-68 .
[Li 2009] Li, Q.; Ke, Q.; Costa, M. Alterations of histone modifications by cobalt compounds (2009), Carcinogenesis, 30, 1243-1251 .
[Whetstine 2006] Whetstine, J.R.; Nottke, A.; Lan, F.; Huarte, M.; Smolikov, S.; Chen, Z.; Spooner, E.; Li, E.; Zhang, G.; Colaiacovo, M.; Shi, Y. Reversal of histone lysine trimethylation by the JMJD2 family of histone demethylases (2006), Cell, 125, 467-481 .
[Black 2013] Black, J.C.; Manning, A.L.; Van Rechem, C.; Kim, J.; Ladd, B.; Cho, J.; Pineda, C.M.; Murphy, N.; Daniels, D.L.; Montagna, C.; Lewis, P.W.; Glass, K.; Allis, C.D.; Dyson, N.J.; Getz, G.; Whetstine, J.R. KDM4A lysine demethylase induces site-specific copy gain and rereplication of regions amplified in tumors (2013), Cell, 154, 541-555 .
[Pfister 2014] Pfister, S.X.; Ahrabi, S.; Zalmas, L.P.; Sarkar, S.; Aymard, F.; Bachrati, C.Z.; Helleday, T.; Legube, G.; La Thangue, N.B.; Porter, A.C.; Humphrey, T.C. SETD2-dependent histone H3K36 trimethylation is required for homologous recombination repair and genome stability (2014), Cell Rep., 7, 2006-2018 .
[Strobl-Mazzulla 2010] Strobl-Mazzulla, P.H.; Sauka-Spengler, T.; Bronner-Fraser, M. Histone demethylase JmjD2A regulates neural crest specification (2010), Dev. Cell, 19, 460-468 .
[Lee 2018] Lee, K.; Ranger, M.; Meneghini, M. Combinatorial genetic control of Rpd3S through histone H3K4 and H3K36 methylation in budding yeast (2018), G3 (Bethesda), 8, 3411-3420 .
[Lorbeck 2009] Lorbeck, M.T.; Singh, N.; Zervos, A.; Dhatta, M.; Lapchenko, M.; Yang, C.; Elefant, F. The histone demethylase Dmel\Kdm4A controls genes required for life span and male-specific sex determination in Drosophila (2009), Gene, 450, 8-17 .
[Kim 2007b] Kim, T.; Buratowski, S. Two Saccharomyces cerevisiae JmjC domain proteins demethylate histone H3 Lys36 in transcribed regions to promote elongation (2007), J. Biol. Chem., 282, 20827-20835 .
[Hillringhaus 2011] Hillringhaus, L.; Yue, W.W.; Rose, N.R.; Ng, S.S.; Gileadi, C.; Loenarz, C.; Bello, S.H.; Bray, J.E.; Schofield, C.J.; Oppermann, U. Structural and evolutionary basis for the dual substrate selectivity of human KDM4 histone demethylase family (2011), J. Biol. Chem., 286, 41616-41625 .
[Duan 2019] Duan, L.; Perez, R.E.; Lai, X.; Chen, L.; Maki, C.G. The histone demethylase JMJD2B is critical for p53-mediated autophagy and survival in Nutlin-treated cancer cells (2019), J. Biol. Chem., 294, 9186-9197 .
[Liang 2013] Liang, C.Y.; Wang, L.C.; Lo, W.S. Dissociation of the H3K36 demethylase Rph1 from chromatin mediates derepression of environmental stress-response genes under genotoxic stress in Saccharomyces cerevisiae (2013), Mol. Biol. Cell, 24, 3251-3262 .
[Lin 2008b] Lin, C.H.; Li, B.; Swanson, S.; Zhang, Y.; Florens, L.; Washburn, M.P.; Abmayr, S.M.; Workman, J.L. Heterochromatin protein 1a stimulates histone H3 lysine 36 demethylation by the Drosophila KDM4A demethylase (2008), Mol. Cell, 32, 696-706 .
[Tan 2011] Tan, M.K.; Lim, H.J.; Harper, J.W. SCF(FBXO22) regulates histone H3 lysine 9 and 36 methylation levels by targeting histone demethylase KDM4A for ubiquitin-mediated proteasomal degradation (2011), Mol. Cell. Biol., 31, 3687-3699 .
[Couture 2007] Couture, J.; Collazo, E.; Ortiz-Tello, P.A.; Brunzelle, J.S.; Trievel, R.C. Specificity and mechanism of JMJD2A, a trimethyllysine-specific histone demethylase (2007), Nat. Struct. Mol. Biol., 14, 689-695 .
[Klose 2006] Klose, R.J.; Yamane, K.; Bae, Y.; Zhang, D.; Erdjument-Bromage, H.; Tempst, P.; Wong, J.; Zhang, Y. The transcriptional repressor JHDM3A demethylates trimethyl histone H3 lysine 9 and lysine 36 (2006), Nature, 442, 312-316 .
[Ng 2007] Ng, S.S.; Kavanagh, K.L.; McDonough, M.A.; Butler, D.; Pilka, E.S.; Lienard, B.M.; Bray, J.E.; Savitsky, P.; Gileadi, O.; von Delft, F.; Rose, N.R.; Offer, J.; Scheinost, J.C.; Borowski, T.; Sundstrom, M.; Schofield, C.J.; Oppermann, U. Crystal structures of histone demethylase JMJD2A reveal basis for substrate specificity (2007), Nature, 448, 87-91 .
[Lloret-Llinares 2008] Lloret-Llinares, M.; Carre, C.; Vaquero, A.; de Olano, N.; Azorin, F. Characterization of Drosophila melanogaster JmjC+N histone demethylases (2008), Nucleic Acids Res., 36, 2852-2863 .
[Liang 2011b] Liang, C.; Hsu, P.; Chou, D.; Pan, C.; Wang, L.; Huang, W.; Tsai, M.; Lo, W. The histone H3K36 demethylase Rph1/KDM4 regulates the expression of the photoreactivation gene PHR1 (2011), Nucleic Acids Res., 39, 4151-4165 .
[Gautam 2018] Gautam, D.; Johnson, B.A.; Mac, M.; Moody, C.A. SETD2-dependent H3K36me3 plays a critical role in epigenetic regulation of the HPV31 life cycle (2018), PLoS Pathog., 14, e1007367 .
[Chen 2007] Chen, Z.; Zang, J.; Kappler, J.; Hong, X.; Crawford, F.; Wang, Q.; Lan, F.; Jiang, C.; Whetstine, J.; Dai, S.; Hansen, K.; Shi, Y.; Zhang, G. Structural basis of the recognition of a methylated histone tail by JMJD2A (2007), Proc. Natl. Acad. Sci. USA, 104, 10818-10823 .
[Wei 2017] Wei, J.; Antony, J.; Meng, F.; MacLean, P.; Rhind, R.; Laible, G.; Oback, B. KDM4B-mediated reduction of H3K9me3 and H3K36me3 levels improves somatic cell reprogramming into pluripotency (2017), Sci. Rep., 7, 7514 .
[Agger 2019] Agger, K.; Nishimura, K.; Miyagi, S.; Messling, J.E.; Rasmussen, K.D.; Helin, K. The KDM4/JMJD2 histone demethylases are required for hematopoietic stem cell maintenance (2019), Blood, 134, 1154-1158 .
[Li 2020] Li, M.; Cheng, J.; Ma, Y.; Guo, H.; Shu, H.; Huang, H.; Kuang, Y.; Yang, T. The histone demethylase JMJD2A promotes glioma cell growth via targeting Akt-mTOR signaling (2020), Cancer Cell Int., 20, 101 .
[Cui 2020] Cui, S.Z.; Lei, Z.Y.; Guan, T.P.; Fan, L.L.; Li, Y.Q.; Geng, X.Y.; Fu, D.X.; Jiang, H.W.; Xu, S.H. Targeting USP1-dependent KDM4A protein stability as a potential prostate cancer therapy (2020), Cancer Sci., 111, 1567-1581 .
[Ding 2020] Ding, G.; Xu, X.; Li, D.; Chen, Y.; Wang, W.; Ping, D.; Jia, S.; Cao, L. Fisetin inhibits proliferation of pancreatic adenocarcinoma by inducing DNA damage via RFXAP/KDM4A-dependent histone H3K36 demethylation (2020), Cell Death Dis., 11, 893 .
[Zhou 2017] Zhou, J.; Wang, F.; Xu, C.; Zhou, Z.; Zhang, W. The histone demethylase JMJD2A regulates the expression of BDNF and mediates neuropathic pain in mice (2017), Exp. Cell Res., 361, 155-162 .
[Voon 2018] Voon, H.P.J.; Udugama, M.; Lin, W.; Hii, L.; Law, R.H.P.; Steer, D.L.; Das, P.P.; Mann, J.R.; Wong, L.H. Inhibition of a K9/K36 demethylase by an H3.3 point mutation found in paediatric glioblastoma (2018), Nat. Commun., 9, 3142 .